Arabidopsis thaliana: enzymatic reactions outside pathways, EC 5.4

Source: AraCyc

Reactions:
- (3S)-2,3-epoxy-2,3-dihydrosqualene <=> α-seco-amyrin (EC 5.4.99.52; RXN-12845)
   enzyme: oxidosqualene cyclase, encoded by AT1G78500.1
- α-lactose <=> allolactose (EC 5.4.1; RXN0-5363)
   enzyme: beta-galactosidase, encoded by AT1G31740.1, AT5G56870.1, AT2G16730.1, AT5G20710.1, AT4G35010.1; evidence: author statement, computational, PMID 15517348
   enzyme: beta-galactosidase, encoded by AT5G63800.1; evidence: computational, experimental, PMID 18165329
- (3S)-2,3-epoxy-2,3-dihydrosqualene <=> tirucalla-7,24-diene-3β-ol (EC 5.4.99.56; RXN-12326)
   enzyme: lupeol synthase, encoded by AT5G36150.1; evidence: computational
   enzyme: AT3G29255, encoded by AT3G29255.1; evidence: computational
- (3S)-2,3-epoxy-2,3-dihydrosqualene <=> β-seco-amyrin (EC 5.4.99.54; RXN-12846)
   enzyme: oxidosqualene cyclase, encoded by AT1G78500.1
- a 23S rRNA uridine1911/1915/1917 <=> a pseudouridine1911/1915/1917 in 23S rRNA (EC 5.4.99.23; RXN-11837)
   enzyme: AT1G76050.2, encoded by AT1G76050.2; evidence: computational
- (3S)-2,3-epoxy-2,3-dihydrosqualene <=> multiflorenol (EC 5.4.99; RXN-12102)
   enzyme: oxidosqualene cyclase, encoded by AT1G78500.1
- a uridine65 in tRNA => a pseudouridine65 in tRNA (EC 5.4.99.26; RXN-11840)
   enzyme: AT1G56345.1, encoded by AT1G56345.1; evidence: computational
- α-D-glucopyranose 1-phosphate <=> D-glucopyranose 6-phosphate (EC 5.4.2.5; RXN-16999)
   enzyme: phosphoglucomutase, encoded by PGM (AT5G51820.1)
- UDP-β-L-arabinofuranose <=> UDP-β-L-arabinopyranose (EC 5.4.99.30; RXN-11552)
   enzyme: UDP-arabinopyranose mutase, encoded by AT5G16510.1, AT5G50750.1; evidence: computational
   enzyme: UDP-L-arabinose mutase, encoded by RGP3 (AT3G08900.1), RGP2 (AT5G15650.1); located in cytosol, Golgi apparatus; evidence: experimental, PMID 21478444
   enzyme: UDP-β-L-arabinose mutase, encoded by RGP1 (AT3G02230.1); located in cytosol, Golgi apparatus; evidence: experimental, PMID 21478444
- (3S)-2,3-epoxy-2,3-dihydrosqualene <=> camelliol C (EC 5.4.99.38; RXN-12330)
   enzyme: camelliol C synthase, encoded by AT1G78955.1; evidence: computational
- uridine2605 in 23S rRNA <=> a pseudouridine2605 in 23S rRNA (EC 5.4.99.22; RXN-11836)
   enzyme: AT2G39140.1, encoded by AT2G39140.1; evidence: computational
- uridine746 in 23S rRNA <=> a pseudouridine746 in 23S rRNA (EC 5.4.99.29; RXN-11843)
   enzyme: AT4G21770.1, encoded by AT4G21770.1; evidence: computational
- uridine2457 in 23S rRNA <=> a pseudouridine2457 in 23S rRNA (EC 5.4.99.20; RXN-11834)
   enzyme: 23S rRNA pseudouridine2457 synthase, encoded by AT3G43340.1; evidence: computational
- (3S)-2,3-epoxy-2,3-dihydrosqualene <=> bauerenol (EC 5.4.99; RXNQT-4181)
   enzyme: oxidosqualene cyclase, encoded by AT1G78500.1
- uridine955/2504/2580 in 23S rRNA <=> a pseudouridine955/2504/2580 in 23S rRNA (EC 5.4.99.24; RXN-11838)
   enzyme: AT1G78910.1, encoded by AT1G78910.1; evidence: computational
   enzyme: AT3G19440.1, encoded by AT3G19440.1; evidence: computational
